# Isolychnose
KEGG compound C03989
Also called: 3F-alpha-D-Galactosylraffinose

Properties
- Formula: C24H42O21
- Exact mass: 666.2219
- Mol weight: 666.5777

Reactions
- 2 Raffinose <=> Isolychnose + Sucrose (R08616, EC 2.4.1.166)

Cross-references
- CAS: 546-35-0
- PubChem: 6704
- ChEBI: 1683
- NIKKAJI: J2.745.325B
